ORM1: innate immunity interactions
Curated in InnateDB. Organism: Homo sapiens.

LGALS3 interacts with ORM1 (physical association). pull down, serum, PMID 18263896